A biochemical reaction

Equation
Thiomorpholine 3-carboxylate + NADP+ <=> 3,4-Dehydrothiomorpholine-3-carboxylate + NADPH + H+

Compounds
  NADPH (C00005, C21H30N7O17P3)
  NADP+ (C00006, C21H29N7O17P3)
  H+ (C00080, H)
  Thiomorpholine 3-carboxylate (C03901, C5H9NO2S)
  3,4-Dehydrothiomorpholine-3-carboxylate (C04445, C5H7NO2S)

Substrate-product pairs
  NADPH / NADP+ (RC00001)
  Thiomorpholine 3-carboxylate / 3,4-Dehydrothiomorpholine-3-carboxylate (RC00135)

This reaction is thiomorpholine-3-carboxylate:NADP+ 5,6-oxidoreductase.
KEGG reaction R04340

Enzymes
  thiomorpholine-carboxylate dehydrogenase (EC 1.5.1.25)

Cross-references
  RHEA: 12503
